Pathway: L-leucine biosynthesis
Organism: Desulforudis audaxviator (strain MP104C)

Class: Amino-acid biosynthesis

Sub-pathway: L-leucine from 3-methyl-2-oxobutanoate
Step 1 of 4: 2-isopropylmalate synthase, gene leuA (Daud_0355), UniProt B1I1Y1, EC 2.3.3.13
  3-methyl-2-oxobutanoate + acetyl-CoA + H2O = (2S)-2-isopropylmalate + CoA + H(+) [RHEA:21524]
  Cofactors: Mn(2+)
  Location: Cytoplasm
  Function: Catalyzes the condensation of the acetyl group of acetyl-CoA with 3-methyl-2-oxobutanoate (2-ketoisovalerate) to form 3-carboxy-3-hydroxy-4-methylpentanoate (2-isopropylmalate).
  Evidence for the pathway: by sequence model
